MNXR174775: monosaccharide-transporting ATPase

Reaction: D-galactosamine (MNXM1105683) [side 1] + H(+) (MNXM1) [side 1] + ADP (MNXM40333) [side 1] + phosphate (MNXM9) [side 1] = D-galactosamine (MNXM1105683) [side 2] + ATP (MNXM3) [side 1] + H2O (WATER) [side 1]
Mass and charge balanced. Transport between compartments.
Compounds:
- D-galactosamine (MNXM1105683; chebi:144817), C6H14NO5, charge 1, SMILES [NH3+][C@H]1C(O)O[C@H](CO)[C@H](O)[C@@H]1O
- H(+) (MNXM1; mnx:PROTON), H, charge 1, SMILES [H+]
- ADP (MNXM40333; chebi:456216), C10H12N5O10P2, charge -3, SMILES NC1=NC=NC2=C1N=CN2[C@@H]1O[C@H](COP(=O)([O-])OP(=O)([O-])[O-])[C@@H](O)[C@H]1O
- phosphate (MNXM9; chebi:43474), HO4P, charge -2, SMILES [H]OP(=O)([O-])[O-]
- ATP (MNXM3; chebi:30616), C10H12N5O13P3, charge -4, SMILES NC1=NC=NC2=C1N=CN2[C@@H]1O[C@H](COP(=O)([O-])OP(=O)([O-])OP(=O)([O-])[O-])[C@@H](O)[C@H]1O
- H2O (WATER; mnx:WATER), H2O, charge 0, SMILES [H]O[H]
EC numbers: 3.6.3.17 (Transferred entry: 7.5.2.8)

The same reaction in each source database:
- ModelSEED rxn18455 (monosaccharide-transporting ATPase; 3.6.3.17-RXN.ce.metaexp.GALACTOSAMINE_GALACTOSAMINE; ATP phosphohydrolase (monosaccharide-importing)): H2O [inside] + ATP [inside] + D-Chondrosamine [outside] = ADP [inside] + Phosphate [inside] + H+ [inside] + D-Chondrosamine [inside]
